Organism: Bacillus subtilis 168
Source: SubtiWiki functional category

Genes and their functions:
- bglA (BSU_40110): beta-glucoside utilization
   product: 6-phospho-beta-glucosidase)
   EC: 3.2.1.86
   reaction: 6-phospho-β-D-glucosyl-(1→4)-D-glucose + H2O => D-glucose + D-glucose 6-phosphate (according to UniProt)
- bglH (BSU_39260): salicin utilization
   product: phospho-beta-glucosidase
   EC: 3.2.1.86
   reaction: 6-phospho-β-D-glucosyl-(1→4)-D-glucose + H2O => D-glucose + D-glucose 6-phosphate (according to UniProt)
- bglP (BSU_39270): beta-glucoside uptake and phosphorylation, control of licT activity
   product: beta-glucoside permease of the phosphotransferase system
   EC: 2.7.1.69
   localization: cell membrane [PMID 23475962]
- licT (BSU_39080): control of beta-glucan and beta-glucoside utilization
   product: transcriptional antiterminator (BglG family)
   reaction: binding to the mRNAs of bglS and the bglP-bglH operon, causes transcription antitermination (in presence of salicin and absence of glucose)
   modification: phosphorylation at His-100 in PRD-1 by phosphorylated bglP, inhibits LicT antitermination activity; phosphorylation at His-207 and/or His-269 in PRD-2 by His-P-HPr, stimulates LicT antitermination activity
   localization: cytoplasm, even distribution in the absence of the inducer salicin, subpolar localization in the presence of salicin [PMID 23475962]
- yckE (BSU_03410): utilization of aryl--glucosides
   product: aryl--glucosidase
   EC: 3.2.1.86
   reaction: 6-phospho-β-D-glucosyl-(1→4)-D-glucose + H2O => D-glucose + D-glucose 6-phosphate (according to UniProt)

This is the category Utilization of beta-glucosides

Parent categories: Metabolism > Carbon metabolism > Utilization of specific carbon sources
